Organism: Salmonella heidelberg (strain SL476)

Member: Phosphatidylglycerol--prolipoprotein diacylglyceryl transferase, gene lgt (SeHA_C3215), UniProt B4TGQ7, EC 2.5.1.145
  L-cysteinyl-[prolipoprotein] + a 1,2-diacyl-sn-glycero-3-phospho-(1'-sn-glycerol) = an S-1,2-diacyl-sn-glyceryl-L-cysteinyl-[prolipoprotein] + sn-glycerol 1-phosphate + H(+) [RHEA:56712]
  Location: Cell inner membrane; Multi-pass membrane protein
  Evidence for the pathway: by sequence model

Pathway: lipoprotein biosynthesis (diacylglyceryl transfer) (protein modification) in Salmonella heidelberg (strain SL476).
